Activated Wnt pathway
Understanding and Targeting the Wnt/β-Catenin Signaling Pathway in Chronic Leukemia. S. Thanendrarajan, et al. Leuk Res Treatment. 2011;2011:329572. PMC3504253, F2

The activated Wnt pathway. Wnt: wingless-int; POL: ribonucleic acid polymerase; Dvl: disheveled.

Possible Homo sapiens genes, matched automatically to the figure's text: APC, CTNNB1, LRP6, LRP5
